Pathway figure: Structure of the EP4 receptor and its activation of signaling modules
Paper: E-type prostanoid receptor 4 (EP4) in disease and therapy. Viktoria Konya, et al. Pharmacol Ther. 2013 Jun;138(3):485-502. PMC3661976, F2

Caption: The structure of the EP4 receptor and its activation of signaling modules. The 488 amino acid sequence of the human EP4 receptor is displayed with color code indicating the single residues conserved in all EPs, the binding sites for the native ligand PGE2, regions responsible for desensitization and for interaction with EPRAP. Binding of an agonist induces Gαs-dependent activation of adenylate cyclase (AC), formation of cAMP and either activation of Epac (exchange factor activated by cAMP), activation of the PKA-independent AMP-activated protein kinase (AMPK) or activation of PKA and eNOS, or alternatively the transcription factor CREB (cAMP-responsive element-binding protein). Additionally, cAMP can act through inducible cAMP early repressor (ICER). EP4 receptor activation has been found to reduce retinoic acid secretion by ICER-mediated blockade of the expression of retinoic acid dehydrogenase These signals finally mediate vascular relaxation, angiogenesis and protection against cerebral ischemic injury. EP4 receptor becomes rapidly desensitized upon binding of G protein-coupled receptor kinases (GRK) to serine residues on the C-terminus. These residues are phosphorylated and attract β-arrestin initiating receptor internalization, and c-Src which leads to transactivation of EGFR and further activation of PI3K/ERK/Akt kinases. Alternatively, Pertussis toxin-sensitive Gαi can be activated which also may induce the activation of PI3K/ERK pathway. These latter signaling pathways enable migration and metastasis of colorectal carcinoma and inhibit the activation of eosinophils in allergic inflammation. The extended C-terminus of EP4 receptor allows interaction with EPRAP which in turn stabilizes the p105 subunit that prevents the activation of NF-κB and mitogen-activated protein kinase kinase/extracellular signal-regulated kinase kinase 1/2 (MEK/ERK1/2), and inhibits transcription of pro-inflammatory cytokines in activated macrophages.
